Regulated entity: PTPRCAP
Type: protein
Organism: Homo sapiens
Identifier: Q14761
Protein name: Protein tyrosine phosphatase receptor type C-associated protein

Curated causal relations that act on it:
- CSNK2A1 (Casein kinase II subunit alpha) stabilizes PTPRCAP by phosphorylation at Ser153 (RAEEARDsDTEGDLV).
  Evidence (PMID 30482149; in vitro): We demonstrated for the first time that LPAP is a substrate for protein kinase CK2 that phosphorylates it at Ser153, presumably ensuring LPAP resistance to degradation.